Organism: Helicobacter pylori (strain DSM 105292 / G27)

Sub-pathway: biotin from 7,8-diaminononanoate
Step 2 of 2: Biotin synthase, gene bioB (HPG27_1329), UniProt B5Z928, EC 2.8.1.6
  (4R,5S)-dethiobiotin + (sulfur carrier)-SH + 2 reduced [2Fe-2S]-[ferredoxin] + 2 S-adenosyl-L-methionine = (sulfur carrier)-H + biotin + 2 5'-deoxyadenosine + 2 L-methionine + 2 oxidized [2Fe-2S]-[ferredoxin] [RHEA:22060]
  Cofactors: [4Fe-4S] cluster, [2Fe-2S] cluster
  Function: Catalyzes the conversion of dethiobiotin (DTB) to biotin by the insertion of a sulfur atom into dethiobiotin via a radical-based mechanism.
  Evidence for the pathway: by sequence model

Pathway: biotin biosynthesis (cofactor biosynthesis) in Helicobacter pylori (strain DSM 105292 / G27).
